MNXR200872: reaction in the MetaNetX namespace

Reaction: NADH (MNXM10) + (6E)-8-(4-hydroxy-6-methoxy-7-methyl-3-oxo-1,3-dihydro-2-benzofuran-5-yl)-3-oxo-2,6-dimethyloct-6-enoyl-CoA (MNXM1128983) + H(+) (MNXM1) = (6E)-8-(4-hydroxy-6-methoxy-7-methyl-3-oxo-1,3-dihydro-2-benzofuran-5-yl)-(3R)-hydroxy-2,6-dimethyloct-6-enoyl-CoA (MNXM1128982) + NAD(+) (MNXM8)
Mass and charge balanced.
Compounds:
- NADH (MNXM10; chebi:57945), C21H27N7O14P2, charge -2, SMILES NC(=O)C1=CN([C@@H]2O[C@H](COP(=O)([O-])OP(=O)([O-])OC[C@H]3O[C@@H](N4C=NC5=C4N=CN=C5N)[C@H](O)[C@@H]3O)[C@@H](O)[C@H]2O)C=CC1
- (6E)-8-(4-hydroxy-6-methoxy-7-methyl-3-oxo-1,3-dihydro-2-benzofuran-5-yl)-3-oxo-2,6-dimethyloct-6-enoyl-CoA (MNXM1128983; chebi:167867), C41H54N7O22P3S, charge -4, SMILES COC1=C(C/C=C(\C)CCC(=O)C(C)C(=O)SCCNC(=O)CCNC(=O)[C@H](O)C(C)(C)COP(=O)([O-])OP(=O)([O-])OC[C@H]2O[C@@H](N3C=NC4=C3N=CN=C4N)[C@H](O)[C@@H]2OP(=O)([O-])[O-])C(O)=C2C(=O)OCC2=C1C
- H(+) (MNXM1; mnx:PROTON), H, charge 1, SMILES [H+]
- (6E)-8-(4-hydroxy-6-methoxy-7-methyl-3-oxo-1,3-dihydro-2-benzofuran-5-yl)-(3R)-hydroxy-2,6-dimethyloct-6-enoyl-CoA (MNXM1128982; chebi:167866), C41H56N7O22P3S, charge -4, SMILES COC1=C(C/C=C(\C)CC[C@@H](O)C(C)C(=O)SCCNC(=O)CCNC(=O)[C@H](O)C(C)(C)COP(=O)([O-])OP(=O)([O-])OC[C@H]2O[C@@H](N3C=NC4=C3N=CN=C4N)[C@H](O)[C@@H]2OP(=O)([O-])[O-])C(O)=C2C(=O)OCC2=C1C
- NAD(+) (MNXM8; chebi:57540), C21H26N7O14P2, charge -1, SMILES NC(=O)C1=CC=C[N+]([C@@H]2O[C@H](COP(=O)([O-])OP(=O)([O-])OC[C@H]3O[C@@H](N4C=NC5=C4N=CN=C5N)[C@H](O)[C@@H]3O)[C@@H](O)[C@H]2O)=C1

The same reaction in each source database:
- Rhea 67232: (6E)-8-(4-hydroxy-6-methoxy-7-methyl-3-oxo-1,3-dihydro-2-benzofuran-5-yl)-(3R)-hydroxy-2,6-dimethyloct-6-enoyl-CoA + NAD(+) = (6E)-8-(4-hydroxy-6-methoxy-7-methyl-3-oxo-1,3-dihydro-2-benzofuran-5-yl)-3-oxo-2,6-dimethyloct-6-enoyl-CoA + NADH + H(+)
